TNF and MAP kinase signaling pathways
TNF and MAP kinase signaling pathways. Guadalupe Sabio, et al. Semin Immunol. ;26(3):237-245. PMC4099309, F2

TNFα causes the activation of ERK, JNK, and p38 MAP kinases. TNFα-stimulated ERK activation is primarily mediated by the TAK1-IKK2-TPL2 pathway. In contrast, TNFα-stimulated activation of stress-activated MAP kinases (p38 and JNK) is mediated by multiple pathways, including those engaged by ASK1, MLK, TAK1, and TPL2.

Text mining of the figure suggests these Homo sapiens genes: TNF, FADD, CDC42, TAB2, TAB1, EEF2K, DCX, ELK1, TRAF2, TRADD, RFK
